MNXR199020: reaction in the MetaNetX namespace

Reaction: 11-Carbonyl-20beta-hydroxycucurbitadienol (MNXM1556133) + [Oxidized NADPH---hemoprotein reductase] (MNXM729103) + H2O (WATER) = [Reduced NADPH---hemoprotein reductase] (MNXM728239) + O2 (MNXM735438) + 11-oxocucurbitadienol (MNXM745667)
Not balanced or not checked.
Compounds:
- 11-Carbonyl-20beta-hydroxycucurbitadienol (MNXM1556133; keggC:C22436), C30H48O3, charge 0, SMILES CC(C)=CCC[C@](C)(O)[C@H]1CC[C@@]2(C)[C@@H]3CC=C4[C@@H](CC[C@H](O)C4(C)C)[C@]3(C)C(=O)C[C@]12C
- [Oxidized NADPH---hemoprotein reductase] (MNXM729103; keggC:C03161)
- H2O (WATER; mnx:WATER), H2O, charge 0, SMILES [H]O[H]
- [Reduced NADPH---hemoprotein reductase] (MNXM728239; keggC:C03024)
- O2 (MNXM735438; chebi:15379), O2, charge 0, SMILES O=O
- 11-oxocucurbitadienol (MNXM745667; chebi:138973), C30H48O2, charge 0, SMILES CC(C)=CCC[C@@H](C)[C@H]1CC[C@@]2(C)[C@@H]3CC=C4[C@@H](CC[C@H](O)C4(C)C)[C@]3(C)C(=O)C[C@]12C
EC numbers: 1.14.14.-

The same reaction in each source database:
- KEGG R12831: 11-Oxocucurbitadienol + [Reduced NADPH---hemoprotein reductase] + Oxygen <=> 11-Carbonyl-20beta-hydroxycucurbitadienol + [Oxidized NADPH---hemoprotein reductase] + H2O
